# ubiquitin-conjugating enzyme E2 R
KEGG ortholog K02207
Symbol: UBE2R, UBC3, CDC34
EC: 2.3.2.23

Pathways
Ubiquitin mediated proteolysis (map04120)

Functional classification
KEGG Orthology (KO) > Brite Hierarchies > Protein families: genetic information processing > Ubiquitin system
Enzymes > 2. Transferases > 2.3  Acyltransferases > 2.3.2  Aminoacyltransferases > 2.3.2.23  E2 ubiquitin-conjugating enzyme
Ubiquitin system > Ubiquitin-conjugating enzymes (E2) > Ubiquitin-conjugating enzymes

Genes in model organisms
Homo sapiens (human): UBE2R2, CDC34
Mus musculus (house mouse): Cdc34, Ube2r2
Drosophila melanogaster (fruit fly): CG7656
Caenorhabditis elegans (nematode): ubc-3
Saccharomyces cerevisiae (budding yeast): CDC34
Rattus norvegicus (rat): Cdc34, Ube2r2
Danio rerio (zebrafish): cdc34a, ube2r2, cdc34b

Cross-references
COG: COG5078
GO: 0061631

References
David Y et al. The E2 ubiquitin-conjugating enzymes direct polyubiquitination to preferred lysines. J Biol Chem 285:8595-604 (2010) doi:10.1074/jbc.M109.089003
Patton EE et al. Cdc53 is a scaffold protein for multiple Cdc34/Skp1/F-box proteincomplexes that regulate cell division and methionine biosynthesis in yeast. Genes Dev 12:692-705 (1998) PMID:9499404
